glycogen degradation I

Source: MetaCyc pathway diagram

Identifier: GLYCOCAT-PWY

Processes:
1. phosphate + a glycogen <=> α-D-glucopyranose 1-phosphate + an α-limit dextrin
   catalysed by: glycogen phosphorylase, liver isoform; PtsH + GlgP (needs or is activated by PLP, fluoride, sodium sulfate, AMP) (inhibited by ADP-α-D-glucose, nitrate, Hg2+, Cu2+, UDP-D-glucose, Zn2+, β-D-glucopyranose, persulfate, Ag2+, dTDP-α-D-glucose, iodide, hydrogen cyanide, p-chloromercuribenzoate); YPR160W (needs or is activated by PLP) (inhibited by β-D-glucose 6-phosphate); glycogen phosphorylase b (needs or is activated by PLP, AMP) (inhibited by caffeine, D-glucose, D-glucopyranose 6-phosphate, IMP, UDP-α-D-glucose, ATP); glycogen phosphorylase, brain isoform; glycogen phosphorylase b (needs or is activated by AMP) (inhibited by ADP, ATP, D-glucose); glycogen phosphorylase, muscle isoform
2. H2O + an α-limit dextrin => maltotetraose + a debranched α-limit dextrin
   catalysed by: GlgX (inhibited by Hg2+, iodoacetate, p-chloromercuribenzoate, copper sulfate)
3. phosphate + maltotetraose => α-D-glucopyranose 1-phosphate + maltotriose
   catalysed by: MalP (needs or is activated by PLP) (inhibited by α-D-glucose 1-methylene-phosphonate)
4. maltotetraose + D-glucopyranose => maltotriose + maltose
   catalysed by: disproportionating enzyme; MalQ (inhibited by phenyl-β-D-glucoside, Cu2+, methyl α-D-glucoside, phenyl-α-D-glucoside, Hg2+, Zn2+, β -methyl maltoside, methyl β-D-glucoside, Ni2+, p-chloromercuribenzoate); DPE1
5. maltotriose + H2O => maltose + D-glucopyranose
   catalysed by: MalZ
6. D-glucopyranose + ATP => ADP + D-glucopyranose 6-phosphate + H+
   catalysed by: GLK; hexokinase-2 [mitochondrial outer membrane]; hexokinase-3 [membrane]; Glk (needs or is activated by Co2+, Mn2+) (inhibited by ADP, β-D-glucose 6-phosphate); GlcK; glucokinase; hK I [membrane]; hexokinase; Glk (inhibited by D-glucosamine, phosphoenolpyruvate); glucokinase (inhibited by β-D-glucose 6-phosphate, ADP); hexokinase [chloroplast stroma]; Glk (needs or is activated by Co2+, Mg2+, Mn2+); fructokinase / hexokinase
7. phosphate + a debranched α-limit dextrin => α-D-glucopyranose 1-phosphate
   catalysed by: glycogen phosphorylase, muscle isoform; MalP; glycogen phosphorylase, liver isoform; YPR160W; glycogen phosphorylase, brain isoform
8. α-D-glucopyranose 1-phosphate <=> D-glucopyranose 6-phosphate
   catalysed by: phosphoglucomutase-1; PgmA (inhibited by β-D-fructose 2,6-bisphosphate); phosphoglucomutase-2 (inhibited by Li+); PgcA; StpPGM; Pgm (needs or is activated by Mg2+, α-glucose 1,6-bisphosphate, cys) (inhibited by GTP, Be2+, α-glucose 1,6-bisphosphate, Mn2+, Al3+, acetyl-CoA, Cu+, Fe2+, coenzyme A, α-D-glucopyranose 1-phosphate, dTDP, p-chloromercuribenzoate); PGM 2; AlgC; PGM 1 [cytoplasm]; PGM 2 (needs or is activated by Mg2+); PgmA; PgmA (needs or is activated by Mg2+, α-glucose 1,6-bisphosphate); phosphoglucomutase (needs or is activated by his, Mg2+, α-glucose 1,6-bisphosphate, 1H-imidazole, cys) (inhibited by vanadate); phosphoglucomutase
